Chromatin assembly complex (CAF-1 complex)

Organism: Homo sapiens

Subunits:
Chromatin assembly factor 1 subunit A (CHAF1A, UniProt Q13111). Core component of the CAF-1 complex, a complex thought to mediate chromatin assembly in DNA replication and DNA repair. Assembles histone octamers onto replicating DNA in vitro. CAF-1 performs the first step of the nucleosome assembly process, bringing newly synthesized histones H3 and H4 to replicating DNA; histones H2A/H2B can bind to this chromatin precursor subsequent to DNA replication to complete the histone octamer. CHAF1A binds to histones H3 and H4. It may play a role in heterochromatin maintenance in proliferating cells by bringing newly synthesized cbx proteins to heterochromatic DNA replication foci (By similarity).
Chromatin assembly factor 1 subunit B (CHAF1B, UniProt Q13112). Complex that is thought to mediate chromatin assembly in DNA replication and DNA repair. Assembles histone octamers onto replicating DNA in vitro. CAF-1 performs the first step of the nucleosome assembly process, bringing newly synthesized histones H3 and H4 to replicating DNA; histones H2A/H2B can bind to this chromatin precursor subsequent to DNA replication to complete the histone octamer.
Histone-binding protein RBBP4 (RBBP4, UniProt Q09028). Core histone-binding subunit that may target chromatin assembly factors, chromatin remodeling factors and histone deacetylases to their histone substrates in a manner that is regulated by nucleosomal DNA. Component of several complexes which regulate chromatin metabolism. These include the chromatin assembly factor 1 (CAF-1) complex, which is required for chromatin assembly following DNA replication and DNA repair; the core histone deacetylase (HDAC) complex, which promotes histone deacetylation and consequent transcriptional repression; the nucleosome remodeling and histone deacetylase complex (the NuRD complex), which promotes transcriptional repression by histone deacetylation and nucleosome remodeling; the PRC2/EED-EZH2 complex, which promotes repression of homeotic genes during development; and the NURF (nucleosome remodeling factor) complex.